EC 3.5.1.99: fatty acid amide hydrolase (BRENDA) (part 3 of 7)
Reaction: anandamide + H2O = arachidonic acid + ethanolamine

Bracey, M.H.; Hanson, M.A.; Masuda, K.R.; Stevens, R.C.; Cravatt, B.F. Structural adaptations in a membrane enzyme that terminates endocannabinoid signaling. (2002), Science, 298, 1793-1796.
Organisms: Rattus norvegicus
Protein: Faah (P97612)
Localisation: membrane (integral membrane protein)
Crystal structure: 2.8 A crystal structure
Names used: FAAH

Quistad, G.B.; Sparks, S.E.; Casida, J.E. Fatty acid amide hydrolase inhibition by neurotoxic organophosphorus pesticides (2001), Toxicol. Appl. Pharmacol., 173, 48-55.
Organisms: Mus musculus
Natural substrates and products: anandamide + H2O -> ethanolamine + arachidonic acid (fatty acid amide hydrolase is a modulator of endogenous signaling compounds affecting sleep (oleamide) and analgesia (anandamide)); oleamide + H2O -> oleic acid + NH3 (fatty acid amide hydrolase is a modulator of endogenous signaling compounds affecting sleep (oleamide) and analgesia (anandamide))
Substrates and products: anandamide + H2O -> ethanolamine + arachidonic acid; oleamide + H2O -> oleic acid + NH3
Inhibitors (-): chlorpyrifos oxon; DFP; dodecyl-benzodioxaphosphorin oxide; ethyl octylphosphonofluoridate; methyl arachidonyl phosphonofluoridate; organophosphorus compound-induced FAAH inhibition and the associated anandamide accumulation may lead to reduced limb mobility as a secondary neurotoxic effect; O-octyl-benzodioxaphosphorin oxide; octyl-benzodioxaphosphorin oxide; oleyl-benzodioxaphosphorin oxide; paraoxon; phenyl-benzodioxaphosphorin oxide; profenofos
IC50: 0.0000001 mM for methyl arachidonyl phosphonofluoridate (25°C, pH 9.0, brain enzyme); 0.00000018 mM for oleyl-benzodioxaphosphorin oxide (25°C, pH 9.0, liver enzyme); 0.0000006 mM for ethyl octylphosphonofluoridate (25°C, pH 9.0, brain enzyme); 0.00000067 mM for oleyl-benzodioxaphosphorin oxide (25°C, pH 9.0, brain enzyme); 0.0000009 mM for dodecyl-benzodioxaphosphorin oxide (25°C, pH 9.0, liver enzyme); 0.0000011 mM for ethyl octylphosphonofluoridate (25°C, pH 9.0, liver enzyme); 0.000005 mM for dodecyl-benzodioxaphosphorin oxide (25°C, pH 9.0, brain enzyme); 0.000007 mM for octyl-benzodioxaphosphorin oxide (25°C, pH 9.0, liver enzyme); 0.0000081 mM for octyl-benzodioxaphosphorin oxide (25°C, pH 9.0, brain enzyme); 0.000024 mM for O-octyl-benzodioxaphosphorin oxide (25°C, pH 9.0, liver enzyme); 0.00004 mM for chlorpyrifos oxon (25°C, pH 9.0, brain enzyme); 0.000056 mM for chlorpyrifos oxon (25°C, pH 9.0, liver enzyme); 0.000073 mM for O-octyl-benzodioxaphosphorin oxide (25°C, pH 9.0, brain enzyme); 0.000082 mM for methyl arachidonyl phosphonofluoridate (25°C, pH 9.0, liver enzyme); 0.00015 mM for profenofos (25°C, pH 9.0, liver enzyme); 0.00027 mM for profenofos (25°C, pH 9.0, brain enzyme); 0.00054 mM for paraoxon (25°C, pH 9.0, brain enzyme); 0.00077 mM for paraoxon (25°C, pH 9.0, liver enzyme); 0.0089 mM for phenyl-benzodioxaphosphorin oxide (25°C, pH 9.0, liver enzyme); 0.011 mM for phenyl-benzodioxaphosphorin oxide (25°C, pH 9.0, brain enzyme); 0.029 mM for DFP (25°C, pH 9.0, liver enzyme); 0.048 mM for DFP (25°C, pH 9.0, brain enzyme)
Source tissue: brain; liver
Names used: FAAH

Karbarz, M.J.; Luo, L.; Chang, L.; Tham, C.S.; Palmer, J.A.; Wilson, S.J.; Wennerholm, M.L.; Brown, S.M.; Scott, B.P.; Apodaca, R.L.; Keith, J.M.; Wu, J.; Breitenbucher, J.G.; Chaplan, S.R.; Webb, M. Biochemical and biological properties of 4-(3-phenyl-[1,2,4] thiadiazol-5-yl)-piperazine-1-carboxylic acid phenylamide, a mechanism-based inhibitor of fatty acid amide hydrolase (2009), Anesth. Analg., 108, 316-329.
Organisms: Homo sapiens, Rattus norvegicus
Protein: FAAH2 (Q6GMR7) [Homo sapiens]
Substrates and products: arachidonoyl ethanolamide + H2O -> arachidonic acid + ethanolamine [Rattus norvegicus, Homo sapiens]; oleoyl ethanolamide + H2O -> oleic acid + ethanolamine [Rattus norvegicus, Homo sapiens]
Inhibitors (-): 4-(3-phenyl-[1,2,4]thiadiazol-5-yl)piperazine-1-carboxylic acid phenylamide [Homo sapiens]; 4-(3-phenyl-[1,2,4]thiadiazol-5-yl)piperazine-1-carboxylic acid phenylamide (JNJ-1661010) [Rattus norvegicus]
IC50: 0.00001 mM for 4-(3-phenyl-[1,2,4]thiadiazol-5-yl)piperazine-1-carboxylic acid phenylamide (JNJ-1661010, without preincubation) [Rattus norvegicus]; 0.000012 mM for 4-(3-phenyl-[1,2,4]thiadiazol-5-yl)piperazine-1-carboxylic acid phenylamide (JNJ-1661010, without preincubation) [Homo sapiens]
Names used: fatty acid amide hydrolase [Rattus norvegicus, Homo sapiens]

Kaczocha, M.; Glaser, S.T.; Chae, J.; Brown, D.A.; Deutsch, D.G. Lipid droplets are novel sites of N-acylethanolamine inactivation by fatty acid amide hydrolase-2 (2010), J. Biol. Chem., 285, 2796-2806.
Organisms: Homo sapiens
Natural substrates and products: anandamide + H2O -> arachidonic acid + ethanolamine (substrate of FAAH and FAAH-2, the latter shows lower activity than FAAH); FAAH inactivates anandamide and other bioactive N-acylethanolamines; palmitoylethanolamide + H2O -> palmitic acid + ethanolamine (substrate of FAAH and FAAH-2, the latter shows lower activity than FAAH)
Inhibitors (-): analysis of the enzyme inhibition by quantum mechanics/molecular mechanics (QM/MM) modelling
Function: metabolism (FAAH is a key enzyme in the endocannabinoid metabolism)
Localisation: endoplasmic reticulum (FAAH); lipid droplet (FAAH-2, localization of FAAH-2 on the cytoplasmic face of lipid droplets, lipid droplet localization is essential for FAAH-2); FAAH-2 is not translocated into the endoplasmic reticulum lumen
Post-translational modification: glycoprotein (FAAH is N-glycosylated); no glycoprotein (FAAH-2 does not undergo N-glycosylation)
Variants: FAAH-2 chimeras excluded from lipid droplets lack activity and/or are poorly expressed
pH optimum: 9 (assay at)
Cloning: FLAG-tagged FAAH and FAAH-2 expression in HeLa and COS-7 cells, analysis of subcellular localization of full-length and truncated enzymes in transfected cells, overview
Names used: FAAH; FAAH-2

Wyffels, L.; Muccioli, G.G.; De Bruyne, S.; Moerman, L.; Sambre, J.; Lambert, D.M.; De Vos, F. Synthesis, in vitro and in vivo evaluation, and radiolabeling of aryl anandamide analogues as candidate radioligands for in vivo imaging of fatty acid amide hydrolase in the brain (2009), J. Med. Chem., 52, 4613-4622.
Organisms: Mus musculus
Protein: male C75BL/6J mice
Natural substrates and products: anandamide + H2O -> arachidonic acid + ethanolamine
Substrates and products: N-(2-hydroxyethyl)linoleoylamide + H2O -> ?
Inhibitors (-): (5Z,8Z,11Z,14Z)-N-(2-hydroxyethyl)icosa-5,8,11,14-tetraenamide (i.e. (5Z,8Z,11Z,14Z)-N-(2-hydroxyethyl)icosa-5,8,11,14-tetraenamide or N-arachidonoylethanolamine, competitive); 2-iodobenzylarachidonoylamide; 2-iodobenzyllinoleoylamide; 2-iodophenethylarachidonoylamide; 2-iodophenethyllinoleoylamide; 2-methoxyphenethylarachidonoylamide; 2-methoxyphenethyllinoleoylamide; 3-iodobenzylarachidonoylamide; 3-iodobenzyllinoleoylamide; 3-iodophenethylarachidonoylamide; 3-iodophenethyllinoleoylamide; 3-methoxyphenethylarachidonoylamide; 3-methoxyphenethyllinoleoylamide; 4-iodobenzylarachidonoylamide; 4-iodobenzyllinoleoylamide; 4-iodophenethylarachidonoylamide; 4-iodophenethyllinoleoylamide; 4-methoxyphenethylarachidonoylamide; 4-methoxyphenethyllinoleoylamide; methyl arachidonyl fluorophosphonate (MAFP, a potent irreversible FAAH inhibitor); synthesis of 18 aryl analogues of anandamide. In vitro evaluation of inhibitory potency, binding to CB1 and CB2 cannabinoid receptors, and potential as metabolic trapping tracers of 4-methoxyphenethyllinoleoylamide and 4-methoxyphenethylarachidonoylamide, overview; N-(2-hydroxyethyl)linoleoylamide (competitive versus anadamide)
IC50: pIC50, i.e. -log IC50. values of anadamide analogue inhibitors, overview
Function: physiological function (importance of FAAH in controlling endogenous anandamide levels in the brain and consequently the importance of FAAH as a regulatory enzyme for key physiological functions. FAAH is one of the main enzymes responsible for terminating the signaling of endocannabinoids in the brain, it has a role in neuropsychiatric disorders)
Source tissue: brain
pH optimum: 7.6 (assay at)
Temperature optimum: 37 °C (assay at)
Names used: FAAH

Onnis, V.; Congiu, C.; Bjoerklund, E.; Hempel, F.; Soederstroem, E.; Fowler, C.J. Synthesis and evaluation of paracetamol esters as novel fatty acid amide hydrolase inhibitors (2010), J. Med. Chem., 53, 2286-2298.
Organisms: Rattus norvegicus
Natural substrates and products: anandamide + H2O -> arachidonic acid + ethanolamine
Inhibitors (-): (R,S)-ibuprofen; 4-(acetylamino)phenyl (4-[[2-(trifluoromethyl)pyridin-4-yl]amino]phenyl)acetate; 4-(acetylamino)phenyl 2-(4-[[2-(trifluoromethyl)pyridin-4-yl]amino]phenyl)propanoate (competitive, also able to inhibit the FAAH activity in rat basophilic leukemia cells as assessed by measuring either the hydrolysis of anandamide, the FAAH-dependent cellular accumulation of anandamide, or the FAAH-dependent recycling of tritium to the cellmembranes); 4-(acetylamino)phenyl 2-[[2-(trifluoromethyl)pyridin-4-yl]amino]pyridine-3-carboxylate; 4-(acetylamino)phenyl 2-[[3-(trifluoromethyl)phenyl]amino]benzoate; 4-(acetylamino)phenyl 2-[[3-(trifluoromethyl)phenyl]amino]pyridine-3-carboxylate; 4-(acetylamino)phenyl 2-{[2-(trifluoromethyl)pyridin-4-yl]amino}benzoate; 4-(acetylamino)phenyl 3-(4-[[2-(trifluoromethyl)pyridin-4-yl]amino]phenyl)propanoate; 4-(acetylamino)phenyl 3-methyl-4-[[2-(trifluoromethyl)pyridin-4-yl]amino]benzoate; 4-(acetylamino)phenyl 3-[[2-(trifluoromethyl)pyridin-4-yl]amino]benzoate; 4-(acetylamino)phenyl 4-([[2-(trifluoromethyl)pyridin-4-yl]amino]methyl)benzoate; 4-(acetylamino)phenyl 4-chloro-2-[[2-(trifluoromethyl)pyridin-4-yl]amino]benzoate; 4-(acetylamino)phenyl 4-[[2-(trifluoromethyl)pyridin-4-yl]amino]benzoate; 4-(acetylamino)phenyl 5-chloro-2-[[2-(trifluoromethyl)pyridin-4-yl]amino]benzoate; 4-(acetylamino)phenyl 5-methyl-2-[[2-(trifluoromethyl)pyridin-4-yl]amino]benzoate; 4-(acetylamino)phenyl N-(3-methyl-4-[[2-(trifluoromethyl)pyridin-4-yl]amino]benzoyl)glycinate; 4-(acetylamino)phenyl N-(4-[[2-(trifluoromethyl)pyridin-4-yl]amino]benzoyl)glycinate; 4-(acetylamino)phenyl N-[(4-[[2-(trifluoromethyl)pyridin-4-yl]amino]phenyl)acetyl]glycinate; 4-(acetylamino)phenyl N-[2-(4-[[2-(trifluoromethyl)pyridin-4-yl]amino]phenyl)propanoyl]glycinate; paracetamol itself does not inhibit FAAH, but undergoes a FAAH-dependent two-step metabolic transformation in the brain, liver, and spinal cord to form the bioactive N-acylphenolamine AM404. Synthesis and evaluation of paracetamol ester enzyme inhibitors, structure-activity relationship studies, overview; N-(3-methylpyridin-2-yl)-2-(4'-isobutylphenyl)propionamide (i.e. Ibu-am5); N-(4-hydroxyphenyl)-5Z,8Z,11Z,14Z-eicosatetraenamide (i.e. AM404, a bioactive N-acylphenolamine, derived from paracetamol, competitve inhibition)
Ki: 0.00016 mM for 4-(acetylamino)phenyl 2-(4-[[2-(trifluoromethyl)pyridin-4-yl]amino]phenyl)propanoate (pH 7.4, 37°C)
IC50: 0.0001 mM for 4-(acetylamino)phenyl 2-(4-[[2-(trifluoromethyl)pyridin-4-yl]amino]phenyl)propanoate (pH 7.4, 37°C); 0.00018 mM for 4-(acetylamino)phenyl (4-[[2-(trifluoromethyl)pyridin-4-yl]amino]phenyl)acetate (pH 7.4, 37°C); 0.00073 mM for 4-(acetylamino)phenyl N-[2-(4-[[2-(trifluoromethyl)pyridin-4-yl]amino]phenyl)propanoyl]glycinate (pH 7.4, 37°C); 0.00087 mM for 4-(acetylamino)phenyl N-(4-[[2-(trifluoromethyl)pyridin-4-yl]amino]benzoyl)glycinate (pH 7.4, 37°C); 0.0013 mM for N-(3-methylpyridin-2-yl)-2-(4'-isobutylphenyl)propionamide (pH 7.4, 37°C); 0.0015 mM for 4-(acetylamino)phenyl 3-(4-[[2-(trifluoromethyl)pyridin-4-yl]amino]phenyl)propanoate (pH 7.4, 37°C); 0.0026 mM for 4-(acetylamino)phenyl N-[(4-[[2-(trifluoromethyl)pyridin-4-yl]amino]phenyl)acetyl]glycinate (pH 7.4, 37°C); 0.0027 mM for 4-(acetylamino)phenyl 4-[[2-(trifluoromethyl)pyridin-4-yl]amino]benzoate (pH 7.4, 37°C); 0.003 mM for 4-(acetylamino)phenyl N-(3-methyl-4-[[2-(trifluoromethyl)pyridin-4-yl]amino]benzoyl)glycinate (pH 7.4, 37°C); 0.0043 mM for 4-(acetylamino)phenyl 5-chloro-2-[[2-(trifluoromethyl)pyridin-4-yl]amino]benzoate (pH 7.4, 37°C); 0.0046 mM for 4-(acetylamino)phenyl 3-methyl-4-[[2-(trifluoromethyl)pyridin-4-yl]amino]benzoate (pH 7.4, 37°C); 0.0087 mM for 4-(acetylamino)phenyl 2-[[3-(trifluoromethyl)phenyl]amino]benzoate (pH 7.4, 37°C); 0.022 mM for 4-(acetylamino)phenyl 4-([[2-(trifluoromethyl)pyridin-4-yl]amino]methyl)benzoate (pH 7.4, 37°C); 0.031 mM for 4-(acetylamino)phenyl 4-chloro-2-[[2-(trifluoromethyl)pyridin-4-yl]amino]benzoate (pH 7.4, 37°C); 0.038 mM for 4-(acetylamino)phenyl 5-methyl-2-[[2-(trifluoromethyl)pyridin-4-yl]amino]benzoate (pH 7.4, 37°C); 0.047 mM for 4-(acetylamino)phenyl 3-[[2-(trifluoromethyl)pyridin-4-yl]amino]benzoate (pH 7.4, 37°C); 0.058 mM for 4-(acetylamino)phenyl 2-[[2-(trifluoromethyl)pyridin-4-yl]amino]pyridine-3-carboxylate (pH 7.4, 37°C); 0.064 mM for 4-(acetylamino)phenyl 2-{[2-(trifluoromethyl)pyridin-4-yl]amino}benzoate (pH 7.4, 37°C); 0.26 mM for (R,S)-ibuprofen (pH 7.4, 37°C); 0.3 mM for 4-(acetylamino)phenyl 2-[[3-(trifluoromethyl)phenyl]amino]pyridine-3-carboxylate (above, pH 7.4, 37°C)
Function: physiological function (FAAH is the key hydrolytic enzyme for the endogenous cannabinoid receptor ligand anandamide)
Localisation: membrane
Source tissue: basophilic leukemia cell; brain
pH optimum: 7.4 (assay at)
Temperature optimum: 37 °C (assay at)
Names used: FAAH

Lever, I.J.; Robinson, M.; Cibelli, M.; Paule, C.; Santha, P.; Yee, L.; Hunt, S.P.; Cravatt, B.F.; Elphick, M.R.; Nagy, I.; Rice, A.S. Localization of the endocannabinoid-degrading enzyme fatty acid amide hydrolase in rat dorsal root ganglion cells and its regulation after peripheral nerve injury (2009), J. Neurosci., 29, 3766-3780.
Organisms: Rattus norvegicus
Protein: adult male Wistar rats
Natural substrates and products: anandamide + H2O -> arachidonic acid + ethanolamine
Inhibitors (-): URB597
Function: physiological function (FAAH is a degradative enzyme for a group of endogenous signaling lipids that includes anandamide, that acts as an endocannabinoid and an endovanilloid by activating cannabinoid and vanilloid type 1 transient receptor potential,TRPV1, receptors, respectively, on dorsal root ganglion sensory neurons. Inhibition of FAAH activity increases anandamide concentrations in nervous tissue and reduces sensory hypersensitivity in animal pain models)
Expression: injury to peripheral nerves induces changes in FAAH expression pattern in dorsal root ganglion, while inflammation of peripheral tissues does not induce changes in the FAAH expression pattern, overview
Source tissue: dorsal root ganglion (L4 and L5); culturing does not induce major changes in FAAH expression in primary sensory neurons; nerve (peripheral); neuron (primary sensory, FAAH is localized in the soma, in small dorsal root ganglion neurons); sciatic nerve; spinal cord
Names used: endocannabinoid-degrading enzyme; FAAH

Naidu, P.S.; Kinsey, S.G.; Guo, T.L.; Cravatt, B.F.; Lichtman, A.H. Regulation of inflammatory pain by inhibition of fatty acid amide hydrolase (2010), J. Pharmacol. Exp. Ther., 334, 182-190.
Organisms: Mus musculus
Protein: male C57BL/6J mice
Natural substrates and products: anandamide + H2O -> arachidonic acid + ethanolamine (i.e. N-arachidonoylethanolamine)
Inhibitors (-): cyclohexylcarbamic acid 3'-carbamoylbiphenyl-3-yl ester (i.e. URB597, attenuates the development of lipopolysaccharide-induced paw edema and reverses lipopolysaccharide-induced hyperalgesia through the respective CB2 and CB1 mechanisms of action. The inhibition is not affected by capsazepine, a transient receptor potential vanilloid type 1 antagonist)
Function: physiological function (FAAH is the chief catabolic enzyme regulating the endogenous cannabinoid N-arachidonoylethanolamine, i.e. anandamide)
Source tissue: neuron
Application: drug development (FAAH is an attractive target for treating pain)
Names used: FAAH

Glaser, S.T.; Kaczocha, M. Temporal changes in mouse brain fatty acid amide hydrolase activity (2009), Neuroscience, 163, 594-600.
Organisms: Mus musculus
Natural substrates and products: anandamide + H2O -> arachidonic acid + ethanolamine
Function: physiological function (genetic or pharmacological ablation of FAAH promotes analgesia and anxiolytic effects without disrupting motor coordination)
Source tissue: brain (temporal changes in mouse brain fatty acid amide hydrolase activity, determination by ex vivo autoradiography, overview)
pH optimum: 7.6 (assay at)
Temperature optimum: 37 °C (assay at)
Application: pharmacology (FAAH is a potential therapeutic target)
Names used: FAAH

Rakers, C.; Zoerner, A.A.; Engeli, S.; Batkai, S.; Jordan, J.; Tsikas, D. Stable isotope liquid chromatography-tandem mass spectrometry assay for fatty acid amide hydrolase activity (2012), Anal. Biochem., 421, 699-705.
Organisms: Canis lupus familiaris, Homo sapiens
Natural substrates and products: anandamide + H2O -> arachidonic acid + ethanolamine (i.e. arachidonoyl ethanolamide) [Homo sapiens, Canis lupus familiaris]
Substrates and products: anandamide + H2O -> arachidonic acid + ethanolamine (i.e. arachidonoyl ethanolamide, LC-MS/MS analysis) [Homo sapiens, Canis lupus familiaris]; the substrate specificity of fatty acid ethanolamides decreased with decreasing length, number of double bonds, and lipophilicity of the fatty acid skeleton [Homo sapiens, Canis lupus familiaris]
Inhibitors (-): oleoyl oxazolopyridine (i.e. oloxa, a potent noncompetitive inhibitor, almost complete inhibition at 50 nM) [Canis lupus familiaris]; oleoyl oxazolopyridine (, i.e. oloxa, a potent noncompetitive inhibitor, almost complete inhibition at 50 nM) [Homo sapiens]
IC50: 0.0000243 mM for oleoyl oxazolopyridine (recombinant enzyme, pH 7.3, 37°C) [Homo sapiens]
KM: Michaelis-Menten kinetics, overview [Homo sapiens, Canis lupus familiaris]; 0.0018 mM for anandamide (liver microsomes, pH 7.3, 37°C) [Canis lupus familiaris]; 0.0024 mM for anandamide (liver microsomes, pH 7.3, 37°C) [Homo sapiens]; 0.0033 mM for anandamide (liver mitochondria, pH 7.3, 37°C) [Homo sapiens]; 0.0123 mM for anandamide (recombinant enzyme, pH 7.3, 37°C) [Homo sapiens]
Localisation: microsome [Homo sapiens, Canis lupus familiaris]; mitochondrion [Homo sapiens]; no activity in cytosol [Homo sapiens]
Source tissue: blood [Homo sapiens]; liver [Homo sapiens, Canis lupus familiaris]
pH optimum: 7.3 (assay at) [Homo sapiens, Canis lupus familiaris]
Temperature optimum: 37 °C (assay at) [Homo sapiens, Canis lupus familiaris]
Names used: FAAH [Homo sapiens, Canis lupus familiaris]

Tian, G.; Paschetto, K.A.; Gharahdaghi, F.; Gordon, E.; Wilkins, D.E.; Luo, X.; Scott, C.W. Mechanism of inhibition of fatty acid amide hydrolase by sulfonamide-containing benzothiazoles: long residence time derived from increased kinetic barrier and not exclusively from thermodynamic potency (2011), Biochemistry, 50, 6867-6878.
Organisms: Homo sapiens, Rattus norvegicus
Natural substrates and products: anandamide + H2O -> arachidonic acid + ethanolamine (i.e. arachidonoyl ethanolamide) [Homo sapiens, Rattus norvegicus]
Substrates and products: decanoyl 7-amido-4-methylcoumarin + H2O -> ? [Homo sapiens, Rattus norvegicus]
Inhibitors (-): 7-phenyl-1-[5-(pyridin-2-yl)-1,3-oxazol-2-yl]heptan-1-one (OL-135, an alpha-keto-heterocycle that is a covalent reversible inhibitor of FAAH) [Homo sapiens, Rattus norvegicus]; mechanism of inhibition of fatty acid amide hydrolase by sulfonamide-containing benzothiazoles, long residence time derived from increased kinetic barrier and not exclusively from thermodynamic potency, transition-state analogues, overview [Homo sapiens, Rattus norvegicus]; N-[4-(4-methoxy-1,3-benzothiazol-2-yl)phenyl]-1-(thiophen-2-ylsulfonyl)piperidine-4-carboxamide (a reversible, albeit slowly dissociating inhibitor of FAAH, reversibly and noncovalently inhibiting, molecular docking and computational modeling of interactions of the benzothiazole analogue 1 with humanized rat FAAH by induced fit docking, overview. Failure to observe the formation of covalent enzyme-inhibitor adduct or putative cleavage product using electrospray mass spectrometric techniques) [Homo sapiens, Rattus norvegicus]; URB597 (a carbamate inhibiting FAAH covalently and irreversibly, time-dependent inhibition, overview) [Homo sapiens, Rattus norvegicus]
Ki: time-dependent inhibition kinetics with N-[4-(4-methoxy-1,3-benzothiazol-2-yl)phenyl]-1-(thiophen-2-ylsulfonyl)piperidine-4-carboxamide, recombinant enzyme not purified, detailed overview [Homo sapiens, Rattus norvegicus]
IC50: 0.000002 mM for N-[4-(4-methoxy-1,3-benzothiazol-2-yl)phenyl]-1-(thiophen-2-ylsulfonyl)piperidine-4-carboxamide (pH 8.0, 22°C, at 78 nM substrate anandamide) [Homo sapiens, Rattus norvegicus]; 0.0000038 mM for N-[4-(4-methoxy-1,3-benzothiazol-2-yl)phenyl]-1-(thiophen-2-ylsulfonyl)piperidine-4-carboxamide (pH 8.0, 22°C, at 0.01 mM substrate anandamide) [Homo sapiens, Rattus norvegicus]; 0.0000051 mM for N-[4-(4-methoxy-1,3-benzothiazol-2-yl)phenyl]-1-(thiophen-2-ylsulfonyl)piperidine-4-carboxamide (pH 8.0, 22°C, at 0.005 mM substrate anandamide) [Homo sapiens, Rattus norvegicus]
Variants: generation of humanized rat FAAH [Homo sapiens]
pH optimum: 8 (assay at) [Homo sapiens, Rattus norvegicus]
Temperature optimum: 22 °C (assay at room temperature) [Homo sapiens, Rattus norvegicus]
Cloning: expression of humanized rat FAAH [Rattus norvegicus]; stable expression of FAAH in CHO cells [Homo sapiens]
Names used: FAAH [Homo sapiens, Rattus norvegicus]

Gattinoni, S.; Simone, C.D.; Dallavalle, S.; Fezza, F.; Nannei, R.; Battista, N.; Minetti, P.; Quattrociocchi, G.; Caprioli, A.; Borsini, F.; Cabri, W.; Penco, S.; Merlini, L.; Maccarrone, M. A new group of oxime carbamates as reversible inhibitors of fatty acid amide hydrolase (2010), Bioorg. Med. Chem. Lett., 20, 4406-4411.
Organisms: Homo sapiens
Natural substrates and products: (9Z)-N-ethyloctadec-9-enamide + H2O -> oleic acid + ethanolamine; anandamide + H2O -> arachidonic acid + ethanolamine (i.e. N-arachidonoyl ethanolamide); N-palmitoyl ethanolamine + H2O -> palmitic acid + ethanolamine
Inhibitors (-): (1-benzothiophen-6-ylamino)([(E)-[1-(biphenyl-3-yl)ethylidene]amino]oxy)methanone; (dodecylamino)[[(E)-[1-[3-(thiophen-2-yl)phenyl]ethylidene]amino]oxy]methanone; (phenylamino)[[(4-phenylcyclohexylidene)amino]oxy]methanone; (phenylamino)[[(E)-[1-[3-(thiophen-2-yl)phenyl]ethylidene]amino]oxy]methanone; (phenylamino)[[(E)-[1-[4-(thiophen-2-yl)phenyl]ethylidene]amino]oxy]methanone; ([(E)-[1-(2,2'-bithiophen-5-yl)ethylidene]amino]oxy)(naphthalen-1-ylamino)methanone; ([(E)-[1-(4-cyclohexylphenyl)ethylidene]amino]oxy)(naphthalen-1-ylamino)methanone; ([(E)-[1-(biphenyl-3-yl)ethylidene]amino]oxy)(diphenylamino)methanone; ([(E)-[1-(biphenyl-3-yl)ethylidene]amino]oxy)(naphthalen-1-ylamino)methanone; ([(E)-[1-(biphenyl-3-yl)ethylidene]amino]oxy)(phenylamino)methanone; ([(E)-[1-(biphenyl-3-yl)ethylidene]amino]oxy)(piperidin-1-yl)methanone; ([(E)-[1-(biphenyl-3-yl)ethylidene]amino]oxy)[(4-fluorophenyl)amino]methanone; ([(E)-[1-(biphenyl-3-yl)ethylidene]amino]oxy)[(4-methoxyphenyl)amino]methanone; ([(E)-[1-(biphenyl-3-yl)ethylidene]amino]oxy)[(5-phenylpentyl)amino]methanone; ([(E)-[1-(biphenyl-4-yl)ethylidene]amino]oxy)(dimethylamino)methanone; ([(E)-[1-(biphenyl-4-yl)ethylidene]amino]oxy)(naphthalen-1-ylamino)methanone; ([(E)-[1-(biphenyl-4-yl)ethylidene]amino]oxy)(phenylamino)methanone; 3'-[(1E)-N-[(phenylcarbamoyl)oxy]ethanimidoyl]biphenyl-3-carboxamide; a series of oxime carbamates as non-competitive, reversible inhibitors, and show remarkable selectivity for FAAH over the other components of the endocannabinoid system; N-(phenylcarbamoyl)-3'-[(1E)-N-[(phenylcarbamoyl)oxy]ethanimidoyl]biphenyl-3-carboxamide; piperidin-1-yl[[(E)-[1-[3-(thiophen-2-yl)phenyl]ethylidene]amino]oxy]methanone; URB597; [[(E)-[1-[4-(2,5-dimethyl-1H-pyrrol-1-yl)phenyl]ethylidene]amino]oxy](naphthalen-1-ylamino)methanone
Ki: 0.000038 mM for (phenylamino)[[(E)-[1-[3-(thiophen-2-yl)phenyl]ethylidene]amino]oxy]methanone (pH 8.4, 37°C)
IC50: 0.000008 mM for (phenylamino)[[(E)-[1-[3-(thiophen-2-yl)phenyl]ethylidene]amino]oxy]methanone (pH 8.4, 37°C); 0.00001 mM for ([(E)-[1-(biphenyl-3-yl)ethylidene]amino]oxy)(naphthalen-1-ylamino)methanone (pH 8.4, 37°C); 0.000017 mM for ([(E)-[1-(biphenyl-3-yl)ethylidene]amino]oxy)[(4-fluorophenyl)amino]methanone (pH 8.4, 37°C); 0.000028 mM for ([(E)-[1-(biphenyl-3-yl)ethylidene]amino]oxy)[(4-methoxyphenyl)amino]methanone (pH 8.4, 37°C); 0.000069 mM for ([(E)-[1-(biphenyl-3-yl)ethylidene]amino]oxy)(phenylamino)methanone (pH 8.4, 37°C); 0.000084 mM for 3'-[(1E)-N-[(phenylcarbamoyl)oxy]ethanimidoyl]biphenyl-3-carboxamide (pH 8.4, 37°C); 0.0001 mM for ([(E)-[1-(biphenyl-3-yl)ethylidene]amino]oxy)[(5-phenylpentyl)amino]methanone (pH 8.4, 37°C); 0.000112 mM for piperidin-1-yl[[(E)-[1-[3-(thiophen-2-yl)phenyl]ethylidene]amino]oxy]methanone (pH 8.4, 37°C); 0.000116 mM for (dodecylamino)[[(E)-[1-[3-(thiophen-2-yl)phenyl]ethylidene]amino]oxy]methanone (pH 8.4, 37°C); 0.0002 mM for (phenylamino)[[(E)-[1-[4-(thiophen-2-yl)phenyl]ethylidene]amino]oxy]methanone (pH 8.4, 37°C); 0.00022 mM for ([(E)-[1-(biphenyl-3-yl)ethylidene]amino]oxy)(piperidin-1-yl)methanone (pH 8.4, 37°C); 0.000232 mM for (1-benzothiophen-6-ylamino)([(E)-[1-(biphenyl-3-yl)ethylidene]amino]oxy)methanone (pH 8.4, 37°C); 0.000401 mM for ([(E)-[1-(biphenyl-4-yl)ethylidene]amino]oxy)(naphthalen-1-ylamino)methanone (pH 8.4, 37°C); 0.00076 mM for ([(E)-[1-(biphenyl-4-yl)ethylidene]amino]oxy)(phenylamino)methanone (pH 8.4, 37°C); 0.001 mM for ([(E)-[1-(4-cyclohexylphenyl)ethylidene]amino]oxy)(naphthalen-1-ylamino)methanone (pH 8.4, 37°C); 0.001 mM for [[(E)-[1-[4-(2,5-dimethyl-1H-pyrrol-1-yl)phenyl]ethylidene]amino]oxy](naphthalen-1-ylamino)methanone (pH 8.4, 37°C); 0.001 mM for ([(E)-[1-(2,2'-bithiophen-5-yl)ethylidene]amino]oxy)(naphthalen-1-ylamino)methanone (pH 8.4, 37°C); 0.025 mM for N-(phenylcarbamoyl)-3'-[(1E)-N-[(phenylcarbamoyl)oxy]ethanimidoyl]biphenyl-3-carboxamide (pH 8.4, 37°C); 0.05 mM for ([(E)-[1-(biphenyl-3-yl)ethylidene]amino]oxy)(diphenylamino)methanone (pH 8.4, 37°C); 0.05 mM for ([(E)-[1-(biphenyl-4-yl)ethylidene]amino]oxy)(dimethylamino)methanone (pH 8.4, 37°C); 0.05 mM for (phenylamino)[[(4-phenylcyclohexylidene)amino]oxy]methanone (pH 8.4, 37°C)
Localisation: endoplasmic reticulum membrane; membrane (bound to intracellular membranes, mainly of the endoplasmic reticulum); microsome
pH optimum: 8.4 (assay at)
Temperature optimum: 37 °C (assay at)
Names used: FAAH

Roughley, S.D.; Browne, H.; Macias, A.T.; Benwell, K.; Brooks, T.; D'Alessandro, J.; Daniels, Z.; Dugdale, S.; Francis, G.; Gibbons, B.; Hart, T.; Haymes, T.; Kennett, G.; Lightowler, S.; Matassova, N.; Mansell, H.; Merrett, A.; Misra, A.; Padfield, A.; Parsons, R.; Pratt, R.; Robertson, A.; Simmonite, H.; Tan, K.; Walls, S.B.; Wong, M. Fatty acid amide hydrolase inhibitors. 3: tetra-substituted azetidine ureas with in vivo activity (2012), Bioorg. Med. Chem. Lett., 22, 901-906.
Organisms: Homo sapiens, Rattus norvegicus
Natural substrates and products: anandamide + H2O -> arachidonic acid + ethanolamine (i.e. arachidonoyl ethanolamide) [Homo sapiens, Rattus norvegicus]
Substrates and products: arachidonoyl 7-amido-4-methylcoumarin + H2O -> arachidonic acid + 7-amino-4-methylcoumarin [Homo sapiens, Rattus norvegicus]
Inhibitors (-): (1-benzylpiperidin-4-yl)[3-[(4-chlorophenyl)(2-chloropyridin-3-yl)methoxy]azetidin-1-yl]methanone [Homo sapiens, Rattus norvegicus]; (4-benzylpiperazin-1-yl)[3-[(4-chlorophenyl)(2-chloropyridin-3-yl)methoxy]azetidin-1-yl]methanone [Homo sapiens, Rattus norvegicus]; 1-[3-[(4'-chlorobiphenyl-4-yl)oxy]-2-oxopropyl]-1H-indole-5-carboxylic acid [Homo sapiens, Rattus norvegicus]; 3-[(4-chlorophenyl)(2-chloropyridin-3-yl)methoxy]-N,N-diethylazetidine-1-carboxamide [Homo sapiens, Rattus norvegicus]; 3-[(4-chlorophenyl)(2-chloropyridin-3-yl)methoxy]-N-ethyl-N-(2-hydroxyethyl)azetidine-1-carboxamide [Homo sapiens, Rattus norvegicus]; 3-[(4-chlorophenyl)(2-chloropyridin-3-yl)methoxy]-N-methyl-N-(2-phenylethyl)azetidine-1-carboxamide [Homo sapiens, Rattus norvegicus]; 3-[(4-chlorophenyl)(2-chloropyridin-3-yl)methoxy]-N-methyl-N-phenylazetidine-1-carboxamide [Homo sapiens, Rattus norvegicus]; azepan-1-yl[3-[(4-chlorophenyl)(2-chloropyridin-3-yl)methoxy]azetidin-1-yl]methanone [Homo sapiens, Rattus norvegicus]; azetidin-1-yl[3-[(4-chlorophenyl)(2-chloropyridin-3-yl)methoxy]azetidin-1-yl]methanone [Homo sapiens, Rattus norvegicus]; tetra-substituted azetidine ureas with in vivo activity as fatty acid amide hydrolase inhibitors, overview [Homo sapiens, Rattus norvegicus]; N,N-dibenzyl-3-[(4-chlorophenyl)(2-chloropyridin-3-yl)methoxy]azetidine-1-carboxamide [Homo sapiens, Rattus norvegicus]; N-benzyl-3-[(4-chlorophenyl)(2-chloropyridin-3-yl)methoxy]-N-(2-hydroxyethyl)azetidine-1-carboxamide [Homo sapiens, Rattus norvegicus]; N-benzyl-3-[(4-chlorophenyl)(2-chloropyridin-3-yl)methoxy]-N-methylazetidine-1-carboxamide [Homo sapiens, Rattus norvegicus]; N-benzyl-3-[(4-chlorophenyl)(2-chloropyridin-3-yl)methoxy]-N-[2-(dimethylamino)ethyl]azetidine-1-carboxamide [Homo sapiens, Rattus norvegicus]; N-benzyl-3-[(4-chlorophenyl)(2-chloropyridin-3-yl)methoxy]azetidine-1-carboxamide [Homo sapiens, Rattus norvegicus]; N-benzyl-3-[(R)-(4-chlorophenyl)(2-chloropyridin-3-yl)methoxy]-N-methylazetidine-1-carboxamide [Homo sapiens, Rattus norvegicus]; N-benzyl-3-[(S)-(4-chlorophenyl)(2-chloropyridin-3-yl)methoxy]-N-methylazetidine-1-carboxamide [Homo sapiens, Rattus norvegicus]; N-tert-butyl-3-[(4-chlorophenyl)(2-chloropyridin-3-yl)methoxy]azetidine-1-carboxamide [Homo sapiens, Rattus norvegicus]; VER-156084 (a tetrasubstituted azetidine urea FAAH inhibitor) [Homo sapiens, Rattus norvegicus]; [3-[(2-chlorophenyl)(4-chlorophenyl)methoxy]azetidin-1-yl](piperidin-1-yl)methanone [Homo sapiens, Rattus norvegicus]; [3-[(2-chloropyridin-3-yl)(2-methylphenyl)methoxy]azetidin-1-yl](piperidin-1-yl)methanone [Homo sapiens, Rattus norvegicus]; [3-[(2-chloropyridin-3-yl)(3,4-dichlorophenyl)methoxy]azetidin-1-yl](piperidin-1-yl)methanone [Homo sapiens, Rattus norvegicus]; [3-[(2-chloropyridin-3-yl)(3-methoxyphenyl)methoxy]azetidin-1-yl](piperidin-1-yl)methanone [Homo sapiens, Rattus norvegicus]; [3-[(2-chloropyridin-3-yl)(phenyl)methoxy]azetidin-1-yl](piperidin-1-yl)methanone [Homo sapiens, Rattus norvegicus]; [3-[(2-chloropyridin-3-yl)methoxy]azetidin-1-yl](piperidin-1-yl)methanone [Homo sapiens, Rattus norvegicus]; [3-[(3-chlorophenyl)(2-chloropyridin-3-yl)methoxy]azetidin-1-yl](piperidin-1-yl)methanone [Homo sapiens, Rattus norvegicus]; [3-[(4-chlorophenyl)(2-chloropyridin-3-yl)methoxy]azetidin-1-yl](1,3-dihydro-2H-isoindol-2-yl)methanone [Homo sapiens, Rattus norvegicus]; [3-[(4-chlorophenyl)(2-chloropyridin-3-yl)methoxy]azetidin-1-yl](2-hydroxypiperidin-1-yl)methanone [Homo sapiens, Rattus norvegicus]; [3-[(4-chlorophenyl)(2-chloropyridin-3-yl)methoxy]azetidin-1-yl](2-methylpiperidin-1-yl)methanone [Homo sapiens, Rattus norvegicus]; [3-[(4-chlorophenyl)(2-chloropyridin-3-yl)methoxy]azetidin-1-yl](3,4-dihydroisoquinolin-2(1H)-yl)methanone [Homo sapiens, Rattus norvegicus]; [3-[(4-chlorophenyl)(2-chloropyridin-3-yl)methoxy]azetidin-1-yl](3-hydroxypiperidin-1-yl)methanone [Homo sapiens, Rattus norvegicus]; [3-[(4-chlorophenyl)(2-chloropyridin-3-yl)methoxy]azetidin-1-yl](3-hydroxypyrrolidin-1-yl)methanone [Homo sapiens, Rattus norvegicus]
Inhibitors (-): [3-[(4-chlorophenyl)(2-chloropyridin-3-yl)methoxy]azetidin-1-yl](3-methylpiperidin-1-yl)methanone [Homo sapiens, Rattus norvegicus]; [3-[(4-chlorophenyl)(2-chloropyridin-3-yl)methoxy]azetidin-1-yl](4,4-difluoropiperidin-1-yl)methanone [Homo sapiens, Rattus norvegicus]; [3-[(4-chlorophenyl)(2-chloropyridin-3-yl)methoxy]azetidin-1-yl](4-fluoropiperidin-1-yl)methanone [Homo sapiens, Rattus norvegicus]; [3-[(4-chlorophenyl)(2-chloropyridin-3-yl)methoxy]azetidin-1-yl](4-hydroxypiperidin-1-yl)methanone [Homo sapiens, Rattus norvegicus]; [3-[(4-chlorophenyl)(2-chloropyridin-3-yl)methoxy]azetidin-1-yl](4-methylpiperazin-1-yl)methanone [Homo sapiens, Rattus norvegicus]; [3-[(4-chlorophenyl)(2-chloropyridin-3-yl)methoxy]azetidin-1-yl](4-methylpiperidin-1-yl)methanone [Homo sapiens, Rattus norvegicus]; [3-[(4-chlorophenyl)(2-chloropyridin-3-yl)methoxy]azetidin-1-yl](morpholin-4-yl)methanone [Homo sapiens, Rattus norvegicus]; [3-[(4-chlorophenyl)(2-chloropyridin-3-yl)methoxy]azetidin-1-yl](piperidin-1-yl)methanone [Rattus norvegicus]; [3-[(4-chlorophenyl)(2-chloropyridin-3-yl)methoxy]azetidin-1-yl](pyrrolidin-1-yl)methanone [Homo sapiens, Rattus norvegicus]; [3-[(4-chlorophenyl)(2-chloropyridin-3-yl)methoxy]azetidin-1-yl][4-(hydroxymethyl)piperidin-1-yl]methanone [Homo sapiens, Rattus norvegicus]; [3-[(4-chlorophenyl)(2-methylphenyl)methoxy]azetidin-1-yl](piperidin-1-yl)methanone [Homo sapiens, Rattus norvegicus]; [3-[(6-chloropyridin-3-yl)(2-methylphenyl)methoxy]azetidin-1-yl](piperidin-1-yl)methanone [Homo sapiens, Rattus norvegicus]; [3-[(S)-(4-chlorophenyl)(2-chloropyridin-3-yl)methoxy]azetidin-1-yl](piperidin-1-yl)methanone [Homo sapiens, Rattus norvegicus]; [3-[1,3-benzodioxol-5-yl(2-chloropyridin-3-yl)methoxy]azetidin-1-yl](piperidin-1-yl)methanone [Homo sapiens, Rattus norvegicus]; [3-[phenyl(pyridin-3-yl)methoxy]azetidin-1-yl](piperidin-1-yl)methanone [Homo sapiens, Rattus norvegicus]
IC50: 0.000094 mM for N-benzyl-3-[(R)-(4-chlorophenyl)(2-chloropyridin-3-yl)methoxy]-N-methylazetidine-1-carboxamide (pH and temperature not specified in the publication) [Rattus norvegicus]; 0.000126 mM for [3-[(4-chlorophenyl)(2-chloropyridin-3-yl)methoxy]azetidin-1-yl](4-methylpiperidin-1-yl)methanone (pH and temperature not specified in the publication) [Rattus norvegicus]; 0.000161 mM for [3-[(4-chlorophenyl)(2-chloropyridin-3-yl)methoxy]azetidin-1-yl](3-methylpiperidin-1-yl)methanone (pH and temperature not specified in the publication) [Rattus norvegicus]; 0.000237 mM for (1-benzylpiperidin-4-yl)[3-[(4-chlorophenyl)(2-chloropyridin-3-yl)methoxy]azetidin-1-yl]methanone (pH and temperature not specified in the publication) [Rattus norvegicus]; 0.00037 mM for (4-benzylpiperazin-1-yl)[3-[(4-chlorophenyl)(2-chloropyridin-3-yl)methoxy]azetidin-1-yl]methanone (pH and temperature not specified in the publication) [Rattus norvegicus]; 0.000375 mM for [3-[(3-chlorophenyl)(2-chloropyridin-3-yl)methoxy]azetidin-1-yl](piperidin-1-yl)methanone (pH and temperature not specified in the publication) [Rattus norvegicus]; 0.000388 mM for [3-[(4-chlorophenyl)(2-chloropyridin-3-yl)methoxy]azetidin-1-yl](4-fluoropiperidin-1-yl)methanone (pH and temperature not specified in the publication) [Rattus norvegicus]; 0.000413 mM for [3-[1,3-benzodioxol-5-yl(2-chloropyridin-3-yl)methoxy]azetidin-1-yl](piperidin-1-yl)methanone (pH and temperature not specified in the publication) [Rattus norvegicus]; 0.000423 mM for [3-[(4-chlorophenyl)(2-chloropyridin-3-yl)methoxy]azetidin-1-yl](4-methylpiperidin-1-yl)methanone (pH and temperature not specified in the publication) [Homo sapiens]; 0.000447 mM for [3-[(4-chlorophenyl)(2-chloropyridin-3-yl)methoxy]azetidin-1-yl](piperidin-1-yl)methanone (pH and temperature not specified in the publication) [Rattus norvegicus]; 0.000464 mM for 1-[3-[(4'-chlorobiphenyl-4-yl)oxy]-2-oxopropyl]-1H-indole-5-carboxylic acid (pH and temperature not specified in the publication) [Rattus norvegicus]; 0.000471 mM for [3-[(2-chloropyridin-3-yl)(3,4-dichlorophenyl)methoxy]azetidin-1-yl](piperidin-1-yl)methanone (pH and temperature not specified in the publication) [Rattus norvegicus]; 0.000505 mM for [3-[(4-chlorophenyl)(2-chloropyridin-3-yl)methoxy]azetidin-1-yl](2-methylpiperidin-1-yl)methanone (pH and temperature not specified in the publication) [Rattus norvegicus]; 0.000537 mM for (1-benzylpiperidin-4-yl)[3-[(4-chlorophenyl)(2-chloropyridin-3-yl)methoxy]azetidin-1-yl]methanone (pH and temperature not specified in the publication) [Homo sapiens]; 0.000556 mM for [3-[(2-chloropyridin-3-yl)(phenyl)methoxy]azetidin-1-yl](piperidin-1-yl)methanone (pH and temperature not specified in the publication) [Rattus norvegicus]; 0.000647 mM for azepan-1-yl[3-[(4-chlorophenyl)(2-chloropyridin-3-yl)methoxy]azetidin-1-yl]methanone (pH and temperature not specified in the publication) [Rattus norvegicus]; 0.000681 mM for 3-[(4-chlorophenyl)(2-chloropyridin-3-yl)methoxy]-N-methyl-N-(2-phenylethyl)azetidine-1-carboxamide (pH and temperature not specified in the publication) [Rattus norvegicus]; 0.000713 mM for [3-[(2-chloropyridin-3-yl)(3-methoxyphenyl)methoxy]azetidin-1-yl](piperidin-1-yl)methanone (pH and temperature not specified in the publication) [Rattus norvegicus]; 0.000715 mM for [3-[phenyl(pyridin-3-yl)methoxy]azetidin-1-yl](piperidin-1-yl)methanone (pH and temperature not specified in the publication) [Rattus norvegicus]; 0.000854 mM for [3-[(4-chlorophenyl)(2-chloropyridin-3-yl)methoxy]azetidin-1-yl](4,4-difluoropiperidin-1-yl)methanone (pH and temperature not specified in the publication) [Rattus norvegicus]; 0.000937 mM for [3-[(4-chlorophenyl)(2-methylphenyl)methoxy]azetidin-1-yl](piperidin-1-yl)methanone (pH and temperature not specified in the publication) [Rattus norvegicus]; 0.00109 mM for (4-benzylpiperazin-1-yl)[3-[(4-chlorophenyl)(2-chloropyridin-3-yl)methoxy]azetidin-1-yl]methanone (pH and temperature not specified in the publication) [Homo sapiens]